Automatic matches of the figure's words to Homo sapiens gene names (unchecked): IRF6, NFKB1, RELA, RELB, REL, NFKB2, NF2, CLTA, GUCY2D, PTPRC, HLA-DQA2, SGK1, NLRP3, STS, PYCARD, IL1A, IL1B

Caption: SCH Protects against UC by Inhibiting the SGK1/NLRP3 Signaling Pathway and reshaping Gut Microbiota (GM) in Mice (1.SCH as a quality marker of SC; 2.Increase the proportion of beneficial strains; 3.Restore the balance of bile acids in mice with UC)
Paper: Schisandrin protects against ulcerative colitis by inhibiting the SGK1/NLRP3 signaling pathway and reshaping gut microbiota in mice. Xiaohu Wang, et al. Chin Med. 2023;18(27):112. PMC10481484, F9
Pathway figure: SCH Protects against UC by Inhibiting the SGK1/NLRP3 Signaling Pathway and reshaping Gut Microbiota (GM) in Mice (1
